L-fucose degradation in Salmonella paratyphi B (strain ATCC BAA-1250 / SPB7)

Class: Carbohydrate degradation

Sub-pathway: L-lactaldehyde and glycerone phosphate from L-fucose
Step 1 of 3: L-fucose isomerase, gene fucI (SPAB_03704), UniProt A9N2J1, EC 5.3.1.25
  L-fucose = L-fuculose [RHEA:17233]
  Cofactors: Mn(2+)
  Location: Cytoplasm
  Function: Converts the aldose L-fucose into the corresponding ketose L-fuculose.
  Evidence for the pathway: by sequence model
